MNXR146456: squalene mutase (cyclizing)

Reaction: squalene + H2O = hopan-22-ol
Mass and charge balanced.
EC numbers: 4.2.1.129 (squalene--hopanol cyclase); 5.4.99.17 (squalene--hopene cyclase)

The same reaction in each source database:
- KEGG R07323 (squalene mutase (cyclizing); hopan-22-ol hydro-lyase): Squalene + H2O <=> C06309
- MetaCyc RXN-4961: hopan-22-ol <= squalene + H2O
- Rhea 16561: squalene + H2O = hopan-22-ol
- SABIO-RK 6686: H2O + Squalene = Diplopterol
- ModelSEED rxn05071 (squalene mutase (cyclizing); R07323; hopan-22-ol hydro-lyase; squalene-hopanol cyclase; squalene-hopene cyclase (ambiguos)): H2O + Supraene = 22-Hopanol
